BioModels BIOMD0000000519: Smallbone2013 - Colon Crypt cycle - Version 1

Organism: Murinae
Publication: PMID 24354351
Annotated as: GO:0048863

Smallbone2013 - Colon Crypt cycle - Version 1
This model is described in the article:
A mathematical model of the colon crypt capturing compositional dynamic interactions between cell types
Kieran Smallbone, Bernard M. Corfe
Int J Exp Pathol. 2014 Feb;95(1):1-7.
Abstract:
Models of the development and early progression of colorectal cancer are based upon understanding the cycle of stem cell turnover, proliferation, differentiation and death. Existing crypt compartmental models feature a linear pathway of cell types, with little regulatory mechanism. Previous work has shown that there are perturbations in the enteroendocrine cell population of macroscopically normal crypts, a compartment not included in existing models. We show that existing models do not adequately recapitulate the dynamics of cell fate pathways in the crypt. We report the progressive development, iterative testing and fitting of a developed compartmental model with additional cell types, and which includes feedback mechanisms and cross-regulatory mechanisms between cell types. The fitting of the model to existing data sets suggests a need to invoke cross-talk between cell types as a feature of colon crypt cycle models.

Compartments: crypt (size 1) BTO:0000305

Species
- N0: initial 1.75445; CL:0000034
- N1: initial 27.4059; CL:0000034
- N2: initial 45.6191; CL:0000034

Reactions
1. N0 death: N0 => (nothing)
   modifier: N0
   rate = d0 * N0
2. N0 differentiation: N0 => N0 + N1
   rate = p01 * f0
3. N0 renewal: N0 => 2 N0
   rate = p00 * f0
4. N1 death: N1 => (nothing)
   modifier: N1
   rate = d1 * N1
5. N1 differentiation: N1 => N1 + N2
   rate = p12 * f1
6. N1 renewal: N1 => 2 N1
   rate = p11 * f1
7. N2 death: N2 => (nothing)
   modifier: N2
   rate = d2 * N2

Rules and equations
- T = N0 + N1 + N2
- f0 = r0 * N0 * (1 - T / K)
- p00 = 1 - p01
- f1 = r1 * N1 * (1 - T / K)
- p11 = 1 - p12

Parameters
d0 = 0.1 per day; d1 = 0.420467 per day; d2 = 1.10139 per day; K (capacity) = 120 cell; r0 = 1.83899 per day; p01 = 0.8557; r1 = 5.8801 per day; p12 = 0.827377